Organism: Homo sapiens
Source: HPA subcellular, main location

Members (2):
- PTPN23, SMAD6

Category: Basal body;Nuclear bodies;Nucleoplasm